juvenile hormone epoxide hydrolase
KEGG ortholog K10719
Symbol: JHEH

Reactions catalysed:
  Juvenile hormone III acid + H2O <=> (10S)-Juvenile hormone III acid diol (R08152)
  Juvenile hormone III + H2O <=> (10S)-Juvenile hormone III diol (R08153)

Pathways:
  Insect hormone biosynthesis (map00981)

Genes in model organisms:
  Drosophila melanogaster (fruit fly): Jheh1, Jheh2, Jheh3

Cross-references:
  GO: 0008096

References:
  Zhang QR et al. Molecular and biochemical characterization of juvenile hormone epoxide hydrolase from the silkworm, Bombyx mori. Insect Biochem Mol Biol 35:153-64 (2005) PMID:15681225
